UDP-N-acetyl-D-glucosamine + Galactosylgloboside <=> UDP + G00102
KEGG reaction R05902

Equation:
UDP-N-acetyl-D-glucosamine + Galactosylgloboside <=> UDP + G00102

Pathways:
* Glycosphingolipid biosynthesis - globo and isoglobo series (map00603)

Enzymes:
* (EC 2.4.1.-)
